MNXR196531: reaction in the MetaNetX namespace

Reaction: 2,4,6-trioxoheptanoate + H(+) = 2,3,5-trihydroxytoluene + O2
Mass and charge balanced.
Compounds:
- 2,4,6-trioxoheptanoate (MNXM1372605; chebi:19338), C7H7O5, charge -1, SMILES CC(=O)CC(=O)CC(=O)C(=O)[O-]
- H(+) (MNXM1; mnx:PROTON), H, charge 1, SMILES [H+]
- 2,3,5-trihydroxytoluene (MNXM3437; chebi:17185), C7H8O3, charge 0, SMILES CC1=CC(O)=CC(O)=C1O
- O2 (MNXM735438; chebi:15379), O2, charge 0, SMILES O=O
EC numbers: 1.13.11.M3

The same reaction in each source database:
- MetaCyc R305-RXN: 2,3,5-trihydroxytoluene + dioxygen => 2,4,6-trioxoheptanoate + H+
